# MVK, mevalonate kinase (Homo sapiens)

Lipid-related gene in the LIPID MAPS Proteome Database (LMP002631). Gene ID 4598. UniProt Q03426.

Synonyms: LRBP; MK; MVLK; POROK3
Map Location: 12q24
Summary: This gene encodes the peroxisomal enzyme mevalonate kinase. Mevalonate is a key intermediate, and mevalonate kinase a key early enzyme, in isoprenoid and sterol synthesis. Mevalonate kinase deficiency caused by mutation of this gene results in mevalonic aciduria, a disease characterized psychomotor retardation, failure to thrive, hepatosplenomegaly, anemia and recurrent febrile crises. Defects in this gene also cause hyperimmunoglobulinaemia D and periodic fever syndrome, a disorder characterized by recurrent episodes of fever associated with lymphadenopathy, arthralgia, gastrointestinal dismay and skin rash. Alternative splicing results in multiple transcript variants. [provided by RefSeq, Jul 2014]
Similarity: Belongs to the GHMP kinase family.
KEGG pathways: Peroxisome; Terpenoid backbone biosynthesis
Reactome pathways: Activation of gene expression by SREBF (SREBP)
GO function: ATP binding (IEA); mevalonate kinase activity (IEA)
GO process: isoprenoid biosynthetic process (IEA)
GO component: cytoplasm (IEA)
Domains: GHMP kinase N-terminal domain; GHMP kinase, ATP-binding, conserved site; GHMP kinase, C-terminal domain; Mevalonate kinase; Mevalonate/galactokinase; Ribosomal protein S5 domain 2-type fold; Ribosomal protein S5 domain 2-type fold, subgroup